A lipid-related gene of Macaca mulatta (LIPID MAPS Proteome Database).

Catalytic Activity: Phosphatidylcholine + H(2)O = 1- acylglycerophosphocholine + a carboxylate.
Cofactor: Note=Binds 1 calcium ion per subunit. ;
Similarity: Belongs to the phospholipase A2 family.
Subcellular Location: Secreted
KEGG pathways: Arachidonic acid metabolism; Ether lipid metabolism; Fat digestion and absorption; Glycerophospholipid metabolism; Linoleic acid metabolism; Metabolic pathways; Pancreatic secretion; Ras signaling pathway; Vascular smooth muscle contraction; alpha-Linolenic acid metabolism
GO function: calcium ion binding (IEA); calcium-dependent phospholipase A2 activity (IEA)
GO process: antibacterial humoral response (IEA); defense response to Gram-positive bacterium (IEA); fatty acid biosynthetic process (IEA); innate immune response in mucosa (IEA); multicellular organismal lipid catabolic process (IEA); phosphatidylcholine metabolic process (IEA); positive regulation of DNA replication (IEA)
GO component: cell surface (IEA); extracellular space (IEA)
Domains: Phospholipase A2; Phospholipase A2 domain; Phospholipase A2, active site

The entry described above is PLA2G1B, phospholipase A2, group IB (pancreas) (Macaca mulatta).